Pathway: pyridoxine 5'-phosphate biosynthesis
Organism: Cupriavidus pinatubonensis (strain JMP 134 / LMG 1197) (Cupriavidus necator (strain JMP 134))

Class: Cofactor biosynthesis

Sub-pathway: pyridoxine 5'-phosphate from D-erythrose 4-phosphate
Step 4 of 5: 4-hydroxythreonine-4-phosphate dehydrogenase, gene pdxA (Reut_A0499), UniProt Q475Q2, EC 1.1.1.262
  4-(phosphooxy)-L-threonine + NAD(+) = 3-amino-2-oxopropyl phosphate + CO2 + NADH [RHEA:32275]
  Cofactors: Zn(2+), Mg(2+), Co(2+)
  Location: Cytoplasm
  Function: Catalyzes the NAD(P)-dependent oxidation of 4-(phosphooxy)-L-threonine (HTP) into 2-amino-3-oxo-4-(phosphooxy)butyric acid which spontaneously decarboxylates to form 3-amino-2-oxopropyl phosphate (AHAP).
  Evidence for the pathway: by sequence model
Step 5 of 5: Pyridoxine 5'-phosphate synthase, gene pdxJ (Reut_A2249), UniProt Q46Z21, EC 2.6.99.2
  3-amino-2-oxopropyl phosphate + 1-deoxy-D-xylulose 5-phosphate = pyridoxine 5'-phosphate + phosphate + 2 H2O + H(+) [RHEA:15265]
  Location: Cytoplasm
  Function: Catalyzes the complicated ring closure reaction between the two acyclic compounds 1-deoxy-D-xylulose-5-phosphate (DXP) and 3-amino-2-oxopropyl phosphate (1-amino-acetone-3-phosphate or AAP) to form pyridoxine 5'-phosphate (PNP) and inorganic phosphate.
  Evidence for the pathway: by sequence model
